Compound: N-Acetyllactosamine
KEGG compound C00611
Also called: beta-D-Galactosyl-1,4-N-acetyl-D-glucosamine; beta-D-Galactosyl-1,4-N-acetyl-beta-D-glucosamine

## Properties
  Formula: C14H25NO11
  Exact mass: 383.1428
  Mol weight: 383.35

## Reactions
  UDP-alpha-D-galactose + N-Acetyl-D-glucosamine <=> UDP + N-Acetyllactosamine (R01205, EC 2.4.1.90)
  UDP-alpha-D-galactose + N-Acetyllactosamine <=> UDP + alpha-D-Galactosyl-1,3-beta-D-galactosyl-1,4-N-acetyl-D-glucosamine (R04531, EC 2.4.1.87)
  CMP-N-acetylneuraminate + N-Acetyllactosamine <=> CMP + alpha-N-Acetylneuraminyl-2,6-beta-D-galactosyl-1,4-N-acetyl-beta-D-glucosamine (R04532, EC 2.4.3.1)

## Comment
  Same as: G00246

## Cross-references
  CAS: 32181-59-2
  PubChem: 3885
  ChEBI: 16153
  NIKKAJI: J37.501B
